Signaling molecules involved in the pathway by which IGFBP-3 enhances apoptotic triggers: Inhibition of which can lead to IGFBP-3 having the opposite effect
Intrinsic, Pro-Apoptotic Effects of IGFBP-3 on Breast Cancer Cells are Reversible: Involvement of PKA, Rho, and Ceramide. Claire M. Perks, et al. Front Endocrinol (Lausanne). 2011;2:13. PMC3356103, F7

Signaling molecules involved in the pathway by which IGFBP-3 enhances apoptotic triggers: Inhibition of which can lead to IGFBP-3 having the opposite effect. IGFBP-3 is able to have either enhancing or inhibiting effects on apoptotic triggers depending upon the context.

Possible Homo sapiens genes, matched automatically to the figure's text: MAPK1, MAPK3, MAPK14, PRKACB, PRKACA, MAPK13, MAPK8, PRKAR1B, MAPK11, PRKAR2A, IGFBP3, PRKAR1A, MAPK10, PRKAR2B, PRKACG, MAPK12, RHO, MAPK9
